Possible Homo sapiens genes, matched automatically to the figure's text: CD40, CD74, BID
Possible Mus musculus genes, matched automatically to the figure's text: Cd40, Cd74, Bid

Caption: EBV interaction with the Bcl family. BHRF1 is the viral structural and functional homologue of the human proto-oncogene Bcl-2 and is able to blockcell death through repression of pro-apoptotic proteins BIM, PUMA, and BID and upregulation of Bcl-2 [, ]. Activated BARF1 upregulates Bcl-2 protein levels []. LMP-1 upregulates Bcl-2 expression through the NF-κB/c-JNK/AP-1 pathway, while LMP2A increases expression of Bcl-xL and Bcl-2 through the Ha-Ras, PI3K/Akt, NF-κB and Raf/MEK/ERK pathways, respectively []. BZLF1 represses CD74 and p65 resulting in downregulation of Bcl-2 and Bcl-xL expression []. EBER1 and EBER2 allow c-MYC to stimulate oncogenesis and inhibit apoptosis [].
Paper: Disruption of Bcl-2 and Bcl-xL by viral proteins as a possible cause of cancer. Kenneth Alibek, et al. Infect Agent Cancer. 2014;9:44. PMC4333878, F2
Pathway figure: EBV interaction with the Bcl family
